Caption: Genes encoding carotenoids identified for Asaia bogorensis (marked in green) by Kawaii et al. (2015) []. Adapted from Kawaii et al. (2015) using KEEG mapper. The pathway of phytofluene and neurosporene synthesis is green lines with dark-green markers.
Paper: Identification of Carotenoids and Isoprenoid Quinones from Asaia lannensis and Asaia bogorensis. Hubert Antolak, et al. Molecules. 2017 Oct;22(10):1608. PMC6151773, Figure A2
Pathway figure: Genes encoding carotenoids identified for Asaia bogorensis (marked in green) by Kawaii et al
